A biosynthetic gene cluster
Organism: Aspergillus campestris IBT 28561 (NCBI taxon 1392248)
Biosynthetic class: NRPS, Type I; PKS
Locus: MSFM01000001.1, positions 576138-603864
Annotation: completeness unknown, quality questionable.

Genes, in cluster order
- P168DRAFT_323099 (PKY07881.1; 2756 aa, - strand): hypothetical protein. predicted role: biosynthetic; domain order AMP-binding - ACP - PKS_KS(Modular-KS) - PKS_AT - PKS_DH - PKS_KR - ACP - Thioesterase
- P168DRAFT_331182 (PKY07882.1; 578 aa, + strand): FAD/NAD(P)-binding domain-containing protein. predicted role: biosynthetic, additional; domains Pyr_redox_2
- P168DRAFT_286062 (PKY07883.1; 321 aa, - strand): S-adenosyl-L-methionine-dependent methyltransferase
- P168DRAFT_286063 (PKY07884.1; 320 aa, + strand): flavo protein
- P168DRAFT_314023 (PKY07885.1; 401 aa, - strand): S-adenosyl-L-methionine-dependent methyltransferase. predicted role: biosynthetic, additional
- P168DRAFT_277538 (PKY07886.1; 172 aa, - strand): NTF2-like protein
- P168DRAFT_331187 (PKY07887.1; 254 aa, - strand): hypothetical protein
- P168DRAFT_294109 (PKY07888.1; 523 aa, + strand): cytochrome P450. predicted role: biosynthetic, additional; domains p450
- P168DRAFT_314027 (PKY07889.1; 406 aa, - strand): S-adenosyl-L-methionine-dependent methyltransferase. predicted role: biosynthetic, additional
- P168DRAFT_323102 (PKY07890.1; 417 aa, + strand): putative monooxygenase. predicted role: other
- P168DRAFT_3988 (PKY07891.1; 434 aa, + strand): FAD binding domain-containing protein. predicted role: other

References: PMID 29317534, doi:10.1021/acsinfecdis.7b00055

This cluster makes chlorflavonin (MIBiG BGC0001544).

Compounds
- chlorflavonin: C18H15ClO7, 378.0506 Da; SMILES COC1=C(C2=C(C(=C1)O)C(=O)C(=C(O2)C3=C(C(=CC=C3)Cl)O)OC)OC; bioactivity: antibacterial at 1.56 micromolar